Malathion
Homo sapiens, Comparative Toxicogenomics Database, MeSH D008294

Malathion results in increased expression of mRNA:
- ACBD5, ADAMTS6, ADM, ADRA2A, ALKAL2, ANGPTL4, ANKRD20A2P, ANKRD55, ANKRD62, AQP9, ASIC5, BSND, C11orf96, CACNA1C, CARTPT, CASC11, CCDC126, CCDC192, CCL1, CCL19, CCL20, CCL3, CCL3L3, CCL4L2, CCL7, CCM2L, CCSER1, CD274, CD69, CDK15, CECR7, CFB, CH25H, CLDN12, CNTN4, COXFA4L3, CR1, CSF2, CSF3, CXCL11, CXCL5, CXCL8, CYP27B1, CYP3A5, CYP3A7, DCN, DDC, DEFB108B, DISC1, DKK2, DLG2, DSP, DUSP5, EBI3, EDN1, EFCAB9, ENKUR, EPHA10, EPOP, ERBB4, F3, FAM124A, FAM27B, FAM87B, FAM90A27P, FGFBP1, FILIP1L, FLT4, FRG1-DT, GALNT16, GAS2, GBP1, GBP3, GBP5, GMNC, GNAI1, GOT1L1, GP5, GRK1, H19, HAS1, HBEGF, HCG4B, HES4, HILPDA, HSF2BP, IDO1, IFI44L, IL11, IL13, IL1A, IL1B, IL23A, IL24, IL36G, IL6, INHBA, IRAK2, IRX2, ITGB8, KCNH5, KRT14, KRT17, KRTAP13-3, KRTAP27-1, LCORL, LEMD1, LIF, LIN28B, LINC00163, LINC00305, LINC00515, LINC01152, LINC01433, LINC03086, LMBR1, LZTS1, MARCHF3, MET, MFSD2A, MMP1, MMP10, MMP12, MMP3, MT1B, MT1E, MT1L, MT1M, MT2A, MYBPHL, MYO1B, MYZAP, NEU4, NEURL3, NR4A1, NR4A3, NTN1, OCSTAMP, OR11H12, OR2W3, PCDHGB1, PEG10, PI3, PLAUR, PLCB4, PLIN1, PLIN2, PLS3, PPDPFL, RAPGEF5 (PMID 37047231)
- RELN, RHOXF1, RNF170, RNF183, RRAD, RS1, RSAD2, SCG5, SERPINB2, SGPP2, SHISA3, SHISA9, SLCO4A1, SPDYA, SSTR2, ST6GAL2, ST7-AS2, ST8SIA4, STH, TCF7L1, TDRD1, TDRD6, TFPI2, TMEM158, TMEM65, TNF, TNFAIP6, TNIP3, TRAM1L1, TRPC5OS, UBD, UMODL1, USP2, USP27X, ZBED3-AS1, ZFPM2, ZSCAN23 (PMID 37047231)
- BMI1, CBFB, CD36, CDK2, CEBPG, COL1A2, DDX11, EPHA4, EPS8L1, FGF6, FGFR1, FOXO4, FSHR, IL13RA2, IRAK1, LPCAT4, MICA, NTRK2, PAX1, PLAU, PRKD1, RAB11FIP3, SHC1, TEK, TFRC, TLR8, TPR, TWIST1, VPREB3, WT1 (PMID 32069766)
- CYP1A2, CYP2A6, CYP2B6, CYP3A4, NR1I3 (PMID 22310298)
- DVL1, HRAS, MCM2, TP53, TP53I3 (PMID 18204794)
- BCL2, PTGS2, RELA (PMID 30673264)
- AKR1C1, AKR1C2 (PMID 16079077)

Malathion results in decreased expression of mRNA:
- ACOT6, ADAM32, ADAMTS12, ADAMTS20, AKR1E2, AMOT, ANGPTL2, ANK1, APLF, AQP12A, ARMC3, ARNT2, ATP2B3, B9D1, BTNL3, C10orf53, LYLDT1, C1QL2, C3orf80, C8orf34, CABP7, CAPN8, CEACAM7, CEBPA-DT, CES1P2, CFAP157, CFAP91, CHN2-AS1, CLDN22, CMA1, CNTFR-AS1, CPNE9, CPZ, CRISP3, CROCCP3, CYMP, DDR1, DHFRP3, DIO1, DOC2B, DSPP, DTNA, EDNRB, EN1, FAM227B, FAM229B, FAM230B, FGF22, FGG, FHL1P1, GARIN2, GATA4, GPR179, HNMT, HOXA-AS2, HOXB-AS3, HTRA4, IFNA2, KAZN, KCNMA1, KCNQ1DN, KIF6, LELP1, LINC00307, LINC00320, LINC00602, LINC01255, LINC01551, LINC01973, LINC02372, LINC02537, LINGO1, LRGUK, LRP3, LRRC37A6P, LYPD1, MACROD2, MAPT-IT1, MBP, MCHR2-AS1, MEIS1, MUC12, NDUFS7, NEK10, NFIB, NNT, NPIPB3, ODAM, ODF2L, OPN5, OR2AT4, OR4D1, OR4F21, OR4F29, OR6C2, OR9G4, PAFAH1B2P2, PALMD, PCBP3-AS1, PCDH15, PCDHB12, PDE6C, PDIA2, PF4V1, PITX1, PLEKHD1, PLP1, PLVAP, PPBPP2, PROX2, PROZ, PTCRA, RAB3C, RBP3, RBP7, REDIC1, RFT1, RIMBP2, ROBO4, RPH3A, RSPO2, S100A1, SCN9A, SEC14L6, SFTPB, SHTN1, SLC14A1, SLC35D4, SLC4A5, SMIM32, SNAR-C3, SNTG1, SORCS3-AS1, SPANXN3, SPATA17, SPINK13, SPINK4, SRP14-DT, SSPOP, SST, STK36, STRA6, TCHHL1, TDRP, TIFAB, TMEM114, TMEM72-AS1, TIPE3, TPD52L3, TPTE2P3 (PMID 37047231)
- TRIM48, TRPC4, TTC9, TTTY3, TUBB8, TXNRD3, USP6, VLDLR-AS1, WBP2NL, WFDC6, WIPF3, XKR4, ZFP42, ZNF713, ZSCAN5B (PMID 37047231)
- B4GALT1, BTG1, CASP4, CD14, CD5, DUSP1, GNAI2, GPS2, GRAMD4, GSTP1, HLA-A, HLA-E, HTATIP2, LGALS1, LZTS2, MAP2K3, NINJ1, PEBP1, PFN1, PHB1, PML, SOCS3, TRIM35, TUSC2, VHL (PMID 32069766)
- BUB1, CENPF, PLAT, RFC3, TYMS (PMID 16079077)
- CDC20 (PMID 18214805)

Malathion results in decreased activity of protein:
- ACHE (PMID 18617161)
- BCHE (PMID 17364237)
- CAT (PMID 30769050)
- CYP2B6 (PMID 22310298)
- CYP2C9 (PMID 20183062)
- CYP2E1 (PMID 22634058)
- ESR1 (PMID 22562034)

Malathion results in decreased expression of protein:
- BCL2, CCNA2, CCNB1, CCNE1, CDK2 (PMID 30769050)
- CAT (PMID 30673264)

Malathion results in increased expression of protein:
- BAX (PMID 30769050)
- HRAS (PMID 19787260)
- HSPB2 (PMID 19607909)
- PTGS2 (PMID 30673264)
- TP53 (PMID 12762645)

Malathion results in increased expression of mRNA mutant form:
- AFF1, ETV6, KMT2A, RUNX1 (PMID 28624474)

Malathion results in decreased methylation of promoter:
- ANGPTL4, INHBA, ITGB8, NR4A3 (PMID 37047231)

Malathion binds to protein:
- DDC, GAD1, GAD2, HDC (PMID 35151785)

Malathion results in increased methylation of promoter:
- ADAM11, KCNMA1 (PMID 37047231)

Malathion results in increased cleavage of protein:
- CASP3, CASP9 (PMID 30769050)

Malathion results in increased activity of protein:
- CAT (PMID 18655177)
- NR1I3 (PMID 28927721)

Malathion affects the expression of mRNA:
- OMG, TNFSF15 (PMID 37047231)

Malathion results in increased mutagenesis of gene:
- KMT2A (PMID 28624474)

Malathion results in increased expression of:
- PCNA (PMID 12762645)

Interactions in context:
- [Malathion co-treated with Dichlorvos] results in decreased activity of ACHE protein (PMID 4859365)
- Obidoxime Chloride inhibits the reaction [Malathion results in decreased activity of ACHE protein] (PMID 21983245)
- Oximes analog inhibits the reaction [Malathion results in decreased activity of ACHE protein] (PMID 21983245)
- pralidoxime inhibits the reaction [Malathion results in decreased activity of ACHE protein] (PMID 21983245)
- [prothioconazole co-treated with terbutylazine co-treated with bitertanol co-treated with cypermethrin co-treated with Malathion] results in increased activity of AHR protein (PMID 25684042)
- [terbutylazine co-treated with bitertanol co-treated with propiconazole co-treated with cypermethrin co-treated with Malathion] inhibits the reaction [Dihydrotestosterone binds to and results in increased activity of AR protein] (PMID 23871939)
- [terbutylazine co-treated with bitertanol co-treated with propiconazole co-treated with cypermethrin co-treated with Malathion] results in decreased activity of AR protein (PMID 23871939)
- Acetylcysteine inhibits the reaction [Malathion results in increased expression of BAX protein] (PMID 30769050)
- Obidoxime Chloride inhibits the reaction [Malathion results in decreased activity of BCHE protein] (PMID 21983245)
- Acetylcysteine inhibits the reaction [Malathion results in decreased expression of BCL2 protein] (PMID 30769050)
- [Pesticides results in increased abundance of Malathion metabolite] which results in decreased secretion of BDNF protein (PMID 35292247)
- [Pesticides results in increased abundance of Malathion metabolite] which results in increased methylation of BDNF gene (PMID 35292247)
- Acetylcysteine inhibits the reaction [Malathion results in increased cleavage of CASP3 protein] (PMID 30769050)
- Acetylcysteine inhibits the reaction [Malathion results in increased cleavage of CASP9 protein] (PMID 30769050)
- Acetylcysteine inhibits the reaction [Malathion results in decreased activity of CAT protein] (PMID 30769050)
- [Ascorbic Acid co-treated with Vitamin E] inhibits the reaction [Malathion results in increased activity of CAT protein] (PMID 18655177)
- Ascorbic Acid inhibits the reaction [Malathion results in increased activity of CAT protein] (PMID 18655177)
- Vitamin E inhibits the reaction [Malathion results in increased activity of CAT protein] (PMID 18655177)
- CYP1A2 protein affects the metabolism of Malathion (PMID 15557345)
- CYP2B6 protein affects the metabolism of Malathion (PMID 15557345)
- Malathion promotes the reaction [isomalathion results in increased expression of CYP2B6 mRNA] (PMID 24333466)
- Malathion inhibits the reaction [CYP2C9 protein results in increased hydroxylation of Tolbutamide] (PMID 22634058)
- Malathion inhibits the reaction [CYP2E1 protein results in increased hydroxylation of Chlorzoxazone] (PMID 22634058)
- CYP3A4 protein affects the metabolism of Malathion (PMID 15557345, 17110060)
- [Malathion co-treated with isomalathion] results in increased expression of CYP3A4 mRNA (PMID 24333466)
- CYP3A5 protein affects the metabolism of Malathion (PMID 17110060)
- CYP3A7 protein affects the metabolism of Malathion (PMID 17110060)
- [Insecticides results in increased abundance of Malathion] which affects the methylation of CYP8B1 gene (PMID 34516295)
- Malathion binds to [DDC protein binds to Pyridoxal Phosphate] (PMID 35151785)
- EHBP1 gene SNP results in increased susceptibility to Malathion (PMID 23593118)
- Malathion binds to [GAD1 protein binds to Pyridoxal Phosphate] (PMID 35151785)
- Malathion binds to [GAD2 protein binds to Pyridoxal Phosphate] (PMID 35151785)
- Malathion binds to [HDC protein binds to Pyridoxal Phosphate] (PMID 35151785)
- [Malathion co-treated with Estrogens] results in increased expression of HRAS mRNA (PMID 18204794)
- [Malathion co-treated with Estrogens] results in increased expression of MCM2 mRNA (PMID 18204794)
- Atropine inhibits the reaction [Malathion results in increased expression of PCNA] (PMID 12762645)
- Malathion inhibits the reaction [SLC22A2 protein results in increased uptake of Tetraethylammonium] (PMID 23770354)
- Malathion inhibits the reaction [SLC22A6 protein results in increased uptake of p-Aminohippuric Acid] (PMID 21561794)
- Atropine inhibits the reaction [Malathion results in increased expression of TP53 protein] (PMID 12762645)
- [Malathion co-treated with Estrogens] results in increased expression of TP53I3 mRNA (PMID 18204794)

Effects on cell and tissue processes:
- Malathion results in increased alpha-amino acid metabolic process, in Hep G2 Cells (PMID 30673264)
- [Malathion results in increased alpha-amino acid metabolic process] which affects the abundance of Asparagine, in Hep G2 Cells (PMID 30673264)
- [Malathion results in increased alpha-amino acid metabolic process] which affects the abundance of Glutamine, in Hep G2 Cells (PMID 30673264)
- [Malathion results in increased alpha-amino acid metabolic process] which affects the metabolism of Alanine, in Hep G2 Cells (PMID 30673264)
- [Malathion results in increased alpha-amino acid metabolic process] which affects the metabolism of Aspartic Acid, in Hep G2 Cells (PMID 30673264)
- [Malathion results in increased alpha-amino acid metabolic process] which affects the metabolism of Glycine, in Hep G2 Cells (PMID 30673264)
- [Malathion results in increased alpha-amino acid metabolic process] which affects the metabolism of Serine, in Hep G2 Cells (PMID 30673264)
- [Malathion results in increased alpha-amino acid metabolic process] which affects the metabolism of Threonine, in Hep G2 Cells (PMID 30673264)
- [Malathion results in increased alpha-amino acid metabolic process] which results in decreased abundance of Alanine, in Hep G2 Cells (PMID 30673264)
- [Malathion results in increased alpha-amino acid metabolic process] which results in decreased abundance of Glutamic Acid, in Hep G2 Cells (PMID 30673264)
- [Malathion results in increased alpha-amino acid metabolic process] which results in decreased abundance of Leucine, in Hep G2 Cells (PMID 30673264)
- [Malathion results in increased alpha-amino acid metabolic process] which results in decreased abundance of Lysine, in Hep G2 Cells (PMID 30673264)
- [Malathion results in increased alpha-amino acid metabolic process] which results in decreased abundance of Phenylalanine, in Hep G2 Cells (PMID 30673264)
- [Malathion results in increased alpha-amino acid metabolic process] which results in decreased abundance of Proline, in Hep G2 Cells (PMID 30673264)
- [Malathion results in increased alpha-amino acid metabolic process] which results in increased abundance of Glycine, in Hep G2 Cells (PMID 30673264)
- [Malathion results in increased alpha-amino acid metabolic process] which results in increased abundance of Serine, in Hep G2 Cells (PMID 30673264)
- Malathion results in increased apoptotic DNA fragmentation, in Cells, Cultured, Leukocytes, Mononuclear (PMID 19607909)
- Acetylcysteine inhibits the reaction [Malathion results in increased apoptotic process], in Cells, Cultured, Leukocytes, Mononuclear (PMID 19607909)
- Acetylcysteine inhibits the reaction [Malathion results in increased apoptotic process], in Astrocytes, Cells, Cultured (PMID 30769050)
- benzyloxycarbonyl-valyl-alanyl-aspartyl-fluoromethane inhibits the reaction [Malathion results in increased apoptotic process], in Astrocytes, Cells, Cultured (PMID 30769050)
- Curcumin inhibits the reaction [Malathion results in increased apoptotic process], in Cells, Cultured, Leukocytes, Mononuclear (PMID 19607909)
- Malathion results in increased apoptotic process, in Cells, Cultured, Leukocytes, Mononuclear (PMID 19607909)
- Malathion results in increased apoptotic process, in Astrocytes, Cells, Cultured (PMID 30769050)
- [Malathion results in increased arachidonic acid metabolic process] which affects the metabolism of Proline, in Hep G2 Cells (PMID 30673264)
- Acetylcysteine inhibits the reaction [Malathion results in decreased cell growth], in Astrocytes, Cells, Cultured (PMID 30769050)
- benzyloxycarbonyl-valyl-alanyl-aspartyl-fluoromethane inhibits the reaction [Malathion results in decreased cell growth], in Astrocytes, Cells, Cultured (PMID 30769050)
- Malathion results in decreased cell growth, in Astrocytes, Cells, Cultured (PMID 30769050)
- Malathion inhibits the reaction [isomalathion results in decreased cell population proliferation], in Liver, Cell Line (PMID 24333466)
- Malathion results in decreased cellular metabolic process, in Lymphocytes, Cells, Cultured (PMID 32069766)
- Malathion results in increased cellular response to DNA damage stimulus, in Blood (PMID 29741206)
- Malathion results in increased coenzyme A biosynthetic process, in Hep G2 Cells (PMID 30673264)
- [Malathion results in increased coenzyme A biosynthetic process] which results in increased chemical synthesis of Coenzyme A, in Hep G2 Cells (PMID 30673264)
- [Malathion results in increased coenzyme A biosynthetic process] which results in increased chemical synthesis of Pantothenic Acid, in Hep G2 Cells (PMID 30673264)
- Malathion affects DNA methylation on cytosine within a CG sequence, in Blood Cells (PMID 34516295)
- [Malathion results in increased negative regulation of mitotic cell cycle] which results in decreased G0 to G1 transition, in Astrocytes, Cells, Cultured (PMID 30769050)
- [Malathion results in increased negative regulation of mitotic cell cycle] which results in increased G2/M transition of mitotic cell cycle, in Astrocytes, Cells, Cultured (PMID 30769050)
- Malathion results in increased glutamine family amino acid metabolic process, in Hep G2 Cells (PMID 30673264)
- [Malathion results in increased glutamine family amino acid metabolic process] which affects the metabolism of Arginine, in Hep G2 Cells (PMID 30673264)
- [Malathion results in increased glutamine family amino acid metabolic process] which affects the metabolism of Glutamic Acid, in Hep G2 Cells (PMID 30673264)
- [Malathion results in increased glutamine family amino acid metabolic process] which affects the metabolism of Glutamine, in Hep G2 Cells (PMID 30673264)
- [Malathion results in increased glutamine family amino acid metabolic process] which affects the metabolism of Proline, in Hep G2 Cells (PMID 30673264)
- Malathion results in decreased glutathione biosynthetic process, in Astrocytes, Cells, Cultured (PMID 30769050)
- Malathion results in increased glutathione metabolic process, in Hep G2 Cells (PMID 30673264)
- [Malathion results in increased glutathione metabolic process] which results in decreased abundance of Glutathione, in Hep G2 Cells (PMID 30673264)
- Acetylcysteine inhibits the reaction [Malathion results in decreased glutathione peroxidase activity], in Astrocytes, Cells, Cultured (PMID 30769050)
- Malathion results in decreased glutathione peroxidase activity, in Astrocytes, Cells, Cultured (PMID 30769050)
- Malathion results in increased glycerophospholipid metabolic process, in Hep G2 Cells (PMID 30673264)
- Malathion results in increased L-phenylalanine metabolic process, in Hep G2 Cells (PMID 30673264)
- Malathion results in increased lysine biosynthetic process, in Hep G2 Cells (PMID 30673264)
- Malathion results in increased lysine catabolic process, in Hep G2 Cells (PMID 30673264)
- [Malathion results in increased negative regulation of mitotic cell cycle] which results in increased mitotic G1 phase, in Astrocytes, Cells, Cultured (PMID 30769050)
- Malathion results in increased negative regulation of mitotic cell cycle, in Astrocytes, Cells, Cultured (PMID 30769050)
- Malathion inhibits the reaction [CGA protein results in increased oocyte maturation], in Oocytes (PMID 30266436)
- Malathion results in increased positive regulation of cell death, in Hep G2 Cells (PMID 30673264)
- Acetylcysteine inhibits the reaction [Malathion results in increased reactive oxygen species biosynthetic process], in Astrocytes, Cells, Cultured, Intracellular Space (PMID 30769050)
- Malathion results in increased reactive oxygen species biosynthetic process, in Astrocytes, Cells, Cultured, Intracellular Space (PMID 30769050)
- Malathion results in increased reactive oxygen species biosynthetic process, in Astrocytes, Cells, Cultured, Mitochondria (PMID 30769050)
- Malathion affects regulation of superoxide dismutase activity, in Hep G2 Cells (PMID 30673264)
- Malathion results in increased response to oxidative stress, in Cells, Cultured, Leukocytes, Mononuclear (PMID 19607909)
- Malathion results in increased taurine metabolic process, in Hep G2 Cells (PMID 30673264)
- [Malathion results in increased taurine metabolic process] which affects the metabolism of hypotaurine, in Hep G2 Cells (PMID 30673264)
- [Malathion results in increased taurine metabolic process] which affects the metabolism of Taurine, in Hep G2 Cells (PMID 30673264)
- Malathion results in increased tRNA aminoacylation, in Hep G2 Cells (PMID 30673264)
